Reaction catalysed:
- 3-hydroxy-2-methylpyridine-5-carboxylate + NADH + O2 = 2-(acetamidomethylene)succinate + NAD(+)
- 3-hydroxy-2-methylpyridine-5-carboxylate + NADPH + O2 = 2-(acetamidomethylene)succinate + NADP(+)
Rhea reactions: 3-hydroxy-2-methylpyridine-5-carboxylate + NADH + O2 = 2-(acetamidomethylene)succinate + NAD(+) (RHEA:10860); 3-hydroxy-2-methylpyridine-5-carboxylate + NADPH + O2 = 2-(acetamidomethylene)succinate + NADP(+) (RHEA:10864)
Cofactors recorded on its proteins: FAD (2)

Swiss-Prot proteins (2 in 2 organisms):
- Mesorhizobium japonicum (strain LMG 29417 / CECT 9101 / MAFF 303099) (Mesorhizobium loti (strain MAFF 303099)): mlr6788 (Q988D3)
- Pseudomonas sp: O08453

This is EC 1.14.13.242, 3-hydroxy-2-methylpyridine-5-carboxylate monooxygenase.
Other names: 3-hydroxy-2-methylpyridinecarboxylate dioxygenase; methylhydroxypyridine carboxylate dioxygenase; methylhydroxypyridinecarboxylate oxidase; MHPCO
Class: Oxidoreductases (EC 1.-.-.-) > Acting on paired donors, with incorporation or reduction of molecular oxygen. The oxygen incorporated need not be derived from O2 (EC 1.14.-.-) > With NADH or NADPH as one donor, and incorporation of one atom of oxygen (EC 1.14.13.-)
Comments:
- The enzyme, characterized from the bacteria Pseudomonas sp. MA-1 and Mesorhizobium loti, participates in the degradation of pyridoxine (vitamin B6).
- Although the enzyme was initially thought to be a dioxygenase, oxygen-tracer experiments have shown that it is a monooxygnase, incorporating only one oxygen atom from molecular oxygen.
- The second oxygen atom that is incorporated into the product originates from a water molecule, which is regenerated during the reaction and thus does not show up in the reaction equation.
- Formerly EC 1.14.12.4.
